MNXR169682: anthocyanidin reductase [(2S)-flavan-3-ol-forming]

Reaction: 2 H(+) + an anthocyanidin with a 3-hydroxy group + 2 NADPH = 2 NADP(+) + a (2S,3R)-flavan-3-ol
Mass and charge balanced.
Compounds:
- H(+) (MNXM1; mnx:PROTON), H, charge 1, SMILES [H+]
- an anthocyanidin with a 3-hydroxy group (MNXM730262; chebi:134087), C15O2*10, charge 0, SMILES [*]C1=C([*])C([*])=C(C2=[O+]C3=C([*])C([*])=C([*])C([*])=C3C([*])=C2[O-])C([*])=C1[*]
- NADPH (MNXM738702; chebi:57783), C21H26N7O17P3, charge -4, SMILES NC(=O)C1=CN([C@@H]2O[C@H](COP(=O)([O-])OP(=O)([O-])OC[C@H]3O[C@@H](N4C=NC5=C4N=CN=C5N)[C@H](OP(=O)([O-])[O-])[C@@H]3O)[C@@H](O)[C@H]2O)C=CC1
- NADP(+) (MNXM5; chebi:58349), C21H25N7O17P3, charge -3, SMILES NC(=O)C1=CC=C[N+]([C@@H]2O[C@H](COP(=O)([O-])OP(=O)([O-])OC[C@H]3O[C@@H](N4C=NC5=C4N=CN=C5N)[C@H](OP(=O)([O-])[O-])[C@@H]3O)[C@@H](O)[C@H]2O)=C1
- a (2S,3R)-flavan-3-ol (MNXM730499; chebi:134088), C15H4O2*10, charge 0, SMILES [*]C1=C([*])C([*])=C([C@@H]2OC3=C(C([*])=C([*])C([*])=C3[*])C([*])[C@H]2O)C([*])=C1[*]
EC numbers: 1.3.1.112 (anthocyanidin reductase [(2S)-flavan-3-ol-forming])

The same reaction in each source database:
- Rhea 51416: a (2S,3R)-flavan-3-ol + 2 NADP(+) = an anthocyanidin with a 3-hydroxy group + 2 NADPH + 2 H(+)
